References for The AvrE/DspE Porin (A/D-P) Family (TC 1.B.100)
============================================================

Nomura, K., F. Andreazza, J. Cheng, K. Dong, P. Zhou, and S.Y. He. (2023). Bacterial pathogens deliver water/solute-permeable channels as a virulence strategy. bioRxiv.